Relations of Homo sapiens TMEM47 in Comparative Toxicogenomics Database, through Pathway Commons
This database curates links between chemicals and genes. Its gene-to-gene pairs are inferred by rule, often only because both genes are linked to the same chemical, so the cited papers may not show a direct effect.

TMEM47 has its expression controlled by NOG [PMID 27188386].
TMEM47 is affected by 17beta-estradiol [PMID 20660070, 21185374, 22574217]; 2,3,7,8-tetrachlorodibenzodioxine [PMID 19684285]; 5-aza-2'-deoxycytidine [PMID 21095227]; CGP 52608 [PMID 28238834]; Resveratrol [PMID 23557933]; S-(1,2-dichlorovinyl)-L-cysteine [PMID 35811015]; aflatoxin B1 [PMID 27153756]; benzo[a]pyrene [PMID 27901495]; benzo[a]pyrene diol epoxide I [PMID 19150397, 20018196]; bisphenol A [PMID 22576693, 29718440, 33296240, 34947998]; carbamazepine [PMID 25979313]; cisplatin [PMID 19561079]; cobalt dichloride [PMID 19320972]; cyclosporin A [PMID 20106945]; diallyl trisulfide [PMID 34995734]; disodium selenite [PMID 18175754]; dorsomorphin [PMID 27188386]; doxorubicin [PMID 29803840]; ketoconazole [PMID 36621641]; lipopolysaccharide [PMID 35811015]; nickel atom [PMID 24768652, 25583101]; paracetamol [PMID 21420995, 29067470]; perfluorooctane-1-sulfonic acid [PMID 27153767]; progesterone [PMID 18037150, 20660070]; silicon dioxide [PMID 25895662].
TMEM47 is affected by sunitinib [PMID 31533062]; temozolomide [PMID 31758290]; trichostatin A [PMID 24935251, 26272509, 27188386]; valproic acid [PMID 29154799].
TMEM47 is in a complex with RORA.